Drug: Glasdegib (USAN/INN)
KEGG drug D10636

Properties:
  Formula: C21H22N6O
  Exact mass: 374.1855
  Mol weight: 374.44

Efficacy:
  Antineoplastic, Smoothened receptor antagonist

Targets:
  SMO

Pathways of the targets:
  Hedgehog signaling pathway (hsa04340)
  Pathways in cancer (hsa05200)

Class:
  Antineoplastic
  DG01566  Hedgehog signaling inhibitor

Classification:
  Anatomical Therapeutic Chemical (ATC) classification > L ANTINEOPLASTIC AND IMMUNOMODULATING AGENTS > L01 ANTINEOPLASTIC AGENTS > L01X OTHER ANTINEOPLASTIC AGENTS > L01XJ Hedgehog pathway inhibitors > L01XJ03 Glasdegib
  Drug groups > Antineoplastic > DG01566  Hedgehog signaling inhibitor > DG02912  Glasdegib
  Target-based classification of drugs > G Protein-coupled receptors > Frizzled / Smoothened family > Smoothened > SMO

Comment:
  Headgehog singaling inhibitor
  ATC code: L01XJ03
  Chemical structure group: DG02912
  Product (DG02912): D11107<US>

Cross-references:
  CAS: 1095173-27-5
  PubChem: 254741597
  ChEBI: 145428
